A KEGG ortholog group

[Functional classification]
- KEGG Orthology (KO) > Not Included in Pathway or Brite > Unclassified: metabolism > Enzymes with EC numbers
- Enzymes > 1. Oxidoreductases > 1.14  Acting on paired donors, with incorporation or reduction of molecular oxygen > 1.14.17  With reduced ascorbate as one donor, and incorporation of one atom of oxygen into the other donor > 1.14.17.3  peptidylglycine monooxygenase
- Enzymes > 4. Lyases > 4.3  Carbon-nitrogen lyases > 4.3.2  Amidine-lyases > 4.3.2.5  peptidylamidoglycolate lyase

The ortholog described above: peptidylglycine monooxygenase / peptidylamidoglycolate lyase
KEGG ortholog K24006
Symbol: PAM
EC: 1.14.17.3, 4.3.2.5

[Genes in model organisms]
- Homo sapiens (human): PAM
- Mus musculus (house mouse): Pam
- Caenorhabditis elegans (nematode): pamn-1
- Rattus norvegicus (rat): Pam
- Danio rerio (zebrafish): pam

[Cross-references]
- GO: 0004504 0004598

[References]
- Satani M et al. Expression and characterization of human bifunctional peptidylglycine alpha-amidating monooxygenase. Protein Expr Purif 28:293-302 (2003) doi:10.1016/s1046-5928(02)00684-8
- Prigge ST et al. New insights into copper monooxygenases and peptide amidation: structure, mechanism and function. Cell Mol Life Sci 57:1236-59 (2000) doi:10.1007/PL00000763
